EC 4.6.1.1: adenylate cyclase (BRENDA) (part 25 of 25)
Reaction: ATP = 3',5'-cyclic AMP + diphosphate

Names used (continued):
- sAC; Homo sapiens, Mus musculus, Rattus norvegicus, Strongylocentrotus purpuratus, Bos taurus [Hanoune 2001, Jaiswal 2001, Litvin 2003, Buck 1999, Paunescu 2008, Beltran 2007, Baudouin-Legros 2008, Linder 2006, Xie 2006, Schmid 2007, Lastro 2006, Willoughby 2007, Hallows 2009, Schlicker 2008, Moore 2008, Farrell 2008b, Imber 2014, Kleinboelting 2014]
- sACI/II (mammalian soluble AC chimaera); synthetic construct [Sayner 2006]
- SACY; Mus musculus [Marquez 2008]
- Slr1991 adenylyl cyclase; Synechocystis sp. [Hammer 2006]
- soluble AC; Homo sapiens, Rattus norvegicus, synthetic construct [Bernatchez 2003, Tesmer 1999, Sayner 2006, Willoughby 2007]
- soluble adenylate cyclase; synthetic construct, Homo sapiens, Rattus norvegicus [Sayner 2006, Ichikawa 2009, Schlicker 2008]
- soluble adenylyl cyclase; Mus musculus, Rattus norvegicus, Homo sapiens, Strongylocentrotus purpuratus, Bos taurus [Jaiswal 2001, Litvin 2003, Buck 1999, Paunescu 2008, Beltran 2007, Baudouin-Legros 2008, Linder 2006, Xie 2006, Schmid 2007, Lastro 2006, Hallows 2009, Moore 2008, Farrell 2008b, Marquez 2008, Imber 2014, Kleinboelting 2014]
- TczAC; Trypanosoma cruzi [D'Angelo 2002]
- tmAC; Strongylocentrotus purpuratus, Homo sapiens, Rattus norvegicus, Solanum tuberosum, Bryum argenteum, Rhinella arenarum [Beltran 2007, Nlend 2007, Schlicker 2008, Lomovatskaya 2008, O'Brien 2011]
- transmembrane adenylyl cyclase; Strongylocentrotus purpuratus, Rhinella arenarum [Beltran 2007, O'Brien 2011]
- transmembrane adenylyl cyclase type 1; Homo sapiens [Nlend 2007]
- transmembrane adenylyl cyclase type 3; Homo sapiens [Nlend 2007]
- transmembrane adenylyl cyclase type 8; Homo sapiens [Nlend 2007]
- type 1 AC; Mus musculus [Zhang 2008]
- type 1 adenylyl cyclase; Mus musculus [Jackson 2009, Shan 2008, Iwasato 2008]
- type 1 Ca2+/calmodulin-stimulated adenylyl cyclase; Mus musculus [Jackson 2009]
- type 3 adenylyl cyclase; Homo sapiens [Tovey 2008]
- type 5 adenylyl cyclase; Mus musculus [Okumura 2008, Goettle 2009]
- type 6 adenylyl cyclase; Homo sapiens [Thangavel 2009, Tovey 2008]
- type 8 AC; Mus musculus [Zhang 2008]
- type 8 adenylyl cyclase; Homo sapiens [Willoughby 2006]
- type I adenylate cyclase; Homo sapiens [Koshimizu 2010]
- type II AC; Rattus norvegicus [Sinha 2007]
- type III adenylyl cyclase; Mus musculus [Bishop 2007]
- type V AC; Canis lupus familiaris [Sinha 2007]
- type V adenylate cyclase; Rattus norvegicus [Wang 2007]
- type V adenylyl cyclase (isoform); Homo sapiens [Mou 2009]
- type VI adenylyl cyclase; Homo sapiens [Gao 2007]
- type VI adenylyl cyclase (isoform); Homo sapiens [Mou 2009]
- type VIII adenylyl cyclase; Rattus norvegicus [Watts 2007]
- VC1; Canis lupus familiaris [Sinha 2007]

Organism:
- crude cell extract [Siegel 1977]
- isoforms type 2, type 3 and type 5 adenylyl cyclase; Mus musculus [Iwatsubo 2004]
- no activity in; Bacteroides fragilis [Siegel 1977]
- turkey; Meleagris gallopavo [Venter 1974]

References:
[Venter 1974] Venter, C.; Kaplan, N.O. A partial purification of the beta-adrenergic receptor adenylate cyclase complex by affinity chromatography to glass bead-immobilized isoproterenol (1974), Methods Enzymol., 38C, 187-191.
[Hanoune 2001] Hanoune, J.; Defer, N. Regulation and role of adenylyl cyclase isoforms (2001), Annu. Rev. Pharmacol. Toxicol., 41, 145-174.
[Jaiswal 2001] Jaiswal, B.S.; Conti, M. Identification and functional analysis of splice variants of the germ cell soluble adenylyl cyclase (2001), J. Biol. Chem., 276, 31698-31708.
[D'Angelo 2002] D'Angelo, M.A.; Montagna, A.E.; Sanguineti, S.; Torres, H.N.; Flawia, M.M. A Novel Calcium-stimulated Adenylyl Cyclase from Trypanosoma cruzi, Which Interacts with the Structural Flagellar Protein Paraflagellar Rod (2002), J. Biol. Chem., 277, 35025-35034.
[Litvin 2003] Litvin, T.N.; Kamenetsky, M.; Zarifyan, A.; Buck, J.; Levin, L.R. Kinetic Properties of "Soluble" Adenylyl Cyclase. Synergism between calcium and bicarbonate (2003), J. Biol. Chem., 278, 15922-15926.
[Bernatchez 2003] Bernatchez, R.; Belkacemi, L.; Rassart, E.; Daoud, G.; Simoneau, L.; Lafond, J. Differential expression of membrane and soluble adenylyl cyclase isoforms in cytotrophoblast cells and syncytiotrophoblasts of human placenta (2003), Placenta, 24, 648-657.
[Buck 1999] Buck, J.; Sinclair, M.L.; Schapal, L.; Cann, M.J.; Levin, L.R. Cytosolic adenylyl cyclase defines a unique signaling molecule in mammals (1999), Proc. Natl. Acad. Sci. USA, 96, 79-84.
[Tesmer 1999] Tesmer, J.J.G.; Sunahara, R.K.; Johnson, R.A.; Gosselin, G.; Gilman, A.G.; Sprang, S.R. Two-metal-ion catalysis in adenylyl cyclase (1999), Science, 285, 756-760.
[Siegel 1977] Siegel, L.S.; Hylemon, P.B.; Phibbs, P.V., Jr. Cyclic adenosine 3',5'-monophosphate levels and activities of adenylate cyclase and cyclic adenosine 3',5'-monophosphate phosphodiesterase in Pseudomonas and Bacteroides (1977), J. Bacteriol., 129, 87-96.
[Iwatsubo 2004] Iwatsubo, K.; Minamisawa, S.; Tsunematsu, T.; Nakagome, M.; Toya, Y.; Tomlinson, J.E.; Umemura, S.; Scarborough, R.M.; Levy, D.E.; Ishikawa, Y. Direct inhibition of type 5 adenylyl cyclase prevents myocardial apoptosis without functional deterioration (2004), J. Biol. Chem., 279, 40938-40945.
[Paunescu 2008] Paunescu, T.G.; Da Silva, N.; Russo, L.M.; McKee, M.; Lu, H.A.; Breton, S.; Brown, D. Association of soluble adenylyl cyclase with the V-ATPase in renal epithelial cells (2008), Am. J. Physiol. Renal Physiol., 294, F130-F138.
[Beltran 2007] Beltran, C.; Vacquier, V.D.; Moy, G.; Chen, Y.; Buck, J.; Levin, L.R.; Darszon, A. Particulate and soluble adenylyl cyclases participate in the sperm acrosome reaction (2007), Biochem. Biophys. Res. Commun., 358, 1128-1135.
[Hammer 2006] Hammer, A.; Hodgson, D.R.; Cann, M.J. Regulation of prokaryotic adenylyl cyclases by CO2 (2006), Biochem. J., 396, 215-218.
[Wang 2007] Wang, S.C.; Lai, H.L.; Chiu, Y.T.; Ou, R.; Huang, C.L.; Chern, Y. Regulation of type V adenylate cyclase by Ric8a, a guanine nucleotide exchange factor (2007), Biochem. J., 406, 383-388.
[Sayner 2006] Sayner, S.; Stevens, T. Soluble adenylate cyclase reveals the significance of compartmentalized cAMP on endothelial cell barrier function (2006), Biochem. Soc. Trans., 34, 492-494.
[Baudouin-Legros 2008] Baudouin-Legros, M.; Hamdaoui, N.; Borot, F.; Fritsch, J.; Ollero, M.; Planelles, G.; Edelman, A. Control of Basal CFTR Gene Expression by Bicarbonate-Sensitive Adenylyl Cyclase in Human Pulmonary Cells (2008), Cell. Physiol. Biochem., 21, 75-86.
[Linder 2006] Linder, J.U. Class III adenylyl cyclases: molecular mechanisms of catalysis and regulation (2006), Cell. Mol. Life Sci., 63, 1736-1751.
[Xie 2006] Xie, F.; Garcia, M.A.; Carlson, A.E.; Schuh, S.M.; Babcock, D.F.; Jaiswal, B.S.; Gossen, J.A.; Esposito, G.; van Duin, M.; Conti, M. Soluble adenylyl cyclase (sAC) is indispensable for sperm function and fertilization (2006), Dev. Biol., 296, 353-362.
[Nlend 2007] Nlend, M.C.; Schmid, A.; Sutto, Z.; Ransford, G.A.; Conner, G.E.; Fregien, N.; Salathe, M. Calcium-mediated, purinergic stimulation and polarized localization of calcium-sensitive adenylyl cyclase isoforms in human airway epithelia (2007), FEBS Lett., 581, 3241-3246.
[Gao 2007] Gao, X.; Sadana, R.; Dessauer, C.W.; Patel, T.B. Conditional stimulation of type V and VI adenylyl cyclases by G protein betagamma subunits (2007), J. Biol. Chem., 282, 294-302.
[Willoughby 2006] Willoughby, D.; Cooper, D.M. Ca2+ stimulation of adenylyl cyclase generates dynamic oscillations in cyclic AMP (2006), J. Cell Sci., 119, 828-836.
[Bishop 2007] Bishop, G.A.; Berbari, N.F.; Lewis, J.; Mykytyn, K. Type III adenylyl cyclase localizes to primary cilia throughout the adult mouse brain (2007), J. Comp. Neurol., 505, 562-571.
[Schmid 2007] Schmid, A.; Sutto, Z.; Nlend, M.C.; Horvath, G.; Schmid, N.; Buck, J.; Levin, L.R.; Conner, G.E.; Fregien, N.; Salathe, M. Soluble adenylyl cyclase is localized to cilia and contributes to ciliary beat frequency regulation via production of cAMP (2007), J. Gen. Physiol., 130, 99-109.
[Watts 2007] Watts, V.J. Adenylyl cyclase isoforms as novel therapeutic targets: an exciting example of excitotoxicity neuroprotection (2007), Mol. Interv., 7, 70-73.
[Lastro 2006] Lastro, M.; Collins, S.; Currie, W.B. Adenylyl cyclases in oocyte maturation: a characterization of AC isoforms in bovine cumulus cells (2006), Mol. Reprod. Dev., 73, 1202-1210.
[Willoughby 2007] Willoughby, D.; Cooper, D.M. Organization and Ca2+ regulation of adenylyl cyclases in cAMP microdomains (2007), Physiol. Rev., 87, 965-1010.
[Sinha 2007] Sinha, S.C.; Sprang, S.R. Structure, mechanism, regulation and evolution of class III nucleotidyl cyclases (2007), Rev. Physiol. Biochem. Pharmacol., 157, 105-140.
[Ichikawa 2009] Ichikawa, S.; Koller, D.L.; Curry, L.R.; Lai, D.; Xuei, X.; Edenberg, H.J.; Hui, S.L.; Peacock, M.; Foroud, T.; Econs, M.J. Association of adenylate cyclase 10 (ADCY10) polymorphisms and bone mineral density in healthy adults (2009), Calcif. Tissue Int., 84, 97-102.
[Thangavel 2009] Thangavel, M.; Liu, X.; Sun, S.Q.; Kaminsky, J.; Ostrom, R.S. The C1 and C2 domains target human type 6 adenylyl cyclase to lipid rafts and caveolae (2009), Cell. Signal., 21, 301-308.
[Okumura 2008] Okumura, S.; Tsunematsu, T.; Bai, Y.; Jiao, Q.; Ono, S.; Suzuki, S.; Kurotani, R.; Sato, M.; Minamisawa, S.; Umemura, S.; Ishikawa, Y. Type 5 adenylyl cyclase plays a major role in stabilizing heart rate in response to microgravity induced by parabolic flight (2008), J. Appl. Physiol., 105, 173-179.
[Hallows 2009] Hallows, K.R.; Wang, H.; Edinger, R.S.; Butterworth, M.B.; Oyster, N.M.; Li, H.; Buck, J.; Levin, L.R.; Johnson, J.P.; Pastor-Soler, N.M. Regulation of epithelial Na+ transport by soluble adenylyl cyclase in kidney collecting duct cells (2009), J. Biol. Chem., 284, 5774-5783.
[Tovey 2008] Tovey, S.C.; Dedos, S.G.; Taylor, E.J.; Church, J.E.; Taylor, C.W. Selective coupling of type 6 adenylyl cyclase with type 2 IP3 receptors mediates direct sensitization of IP3 receptors by cAMP (2008), J. Cell Biol., 183, 297-311.
[Schlicker 2008] Schlicker, C.; Rauch, A.; Hess, K.C.; Kachholz, B.; Levin, L.R.; Buck, J.; Steegborn, C. Structure-based development of novel adenylyl cyclase inhibitors (2008), J. Med. Chem., 51, 4456-4464.
[Jackson 2009] Jackson, C.R.; Chaurasia, S.S.; Zhou, H.; Haque, R.; Storm, D.R.; Michael Iuvone, P. Essential roles of dopamine D4 receptors and the type 1 adenylyl cyclase in photic control of cyclic AMP in photoreceptor cells (2009), J. Neurochem., 109, 148-157.
[Shan 2008] Shan, Q.; Chan, G.C.; Storm, D.R. Type 1 adenylyl cyclase is essential for maintenance of remote contextual fear memory (2008), J. Neurosci., 28, 12864-12867.
[Moore 2008] Moore, S.W.; Lai Wing Sun, K.; Xie, F.; Barker, P.A.; Conti, M.; Kennedy, T.E. Soluble adenylyl cyclase is not required for axon guidance to netrin-1 (2008), J. Neurosci., 28, 3920-3924.
[Zhang 2008] Zhang, M.; Moon, C.; Chan, G.C.; Yang, L.; Zheng, F.; Conti, A.C.; Muglia, L.; Muglia, L.J.; Storm, D.R.; Wang, H. Ca-stimulated type 8 adenylyl cyclase is required for rapid acquisition of novel spatial information and for working/episodic-like memory (2008), J. Neurosci., 28, 4736-4744.
[Iwasato 2008] Iwasato, T.; Inan, M.; Kanki, H.; Erzurumlu, R.S.; Itohara, S.; Crair, M.C. Cortical adenylyl cyclase 1 is required for thalamocortical synapse maturation and aspects of layer IV barrel development (2008), J. Neurosci., 28, 5931-5943.
[Lomovatskaya 2008] Lomovatskaya, L.A.; Romanenko, A.S.; Filinova, N.V. Plant adenylate cyclases (2008), J. Recept. Signal Transduct. Res., 28, 531-542.
[Farrell 2008b] Farrell, J.; Ramos, L.; Tresguerres, M.; Kamenetsky, M.; Levin, L.R.; Buck, J. Somatic soluble adenylyl cyclase isoforms are unaffected in Sacy tm1Lex/Sacy tm1Lex knockout mice (2008), PLoS ONE, 3, e3251.
[Marquez 2008] Marquez, B.; Suarez, S.S. Soluble adenylyl cyclase is required for activation of sperm but does not have a direct effect on hyperactivation (2008), Reprod. Fertil. Dev., 20, 247-252.
[Koshimizu 2010] Koshimizu, T.A.; Tsuchiya, H.; Tsuda, H.; Fujiwara, Y.; Shibata, K.; Hirasawa, A.; Tsujimoto, G.; Fujimura, A. Inhibition of heat shock protein 90 attenuates adenylate cyclase sensitization after chronic morphine treatment (2010), Biochem. Biophys. Res. Commun., 392, 603-607.
[Mou 2009] Mou, T.C.; Masada, N.; Cooper, D.M.; Sprang, S.R. Structural basis for inhibition of mammalian adenylyl cyclase by calcium (2009), Biochemistry, 48, 3387-3397.
[Goettle 2009] Goettle, M.; Geduhn, J.; Koenig, B.; Gille, A.; Hoecherl, K.; Seifert, R. Characterization of mouse heart adenylyl cyclase (2009), J. Pharmacol. Exp. Ther., 329, 1156-1165.
[O'Brien 2011] O'Brien, E.D.; Krapf, D.; Cabada, M.O.; Visconti, P.E.; Arranz, S.E. Transmembrane adenylyl cyclase regulates amphibian sperm motility through protein kinase A activation (2011), Dev. Biol., 350, 80-88.
[Imber 2014] Imber, A.N.; Santin, J.M.; Graham, C.D.; Putnam, R.W. A HCO3--dependent mechanism involving soluble adenylyl cyclase for the activation of Ca2+ currents in locus coeruleus neurons (2014), Biochim. Biophys. Acta, 1842, 2569-2578.
[Kleinboelting 2014] Kleinboelting, S.; Diaz, A.; Moniot, S.; van den Heuvel, J.; Weyand, M.; Levin, L.R.; Buck, J.; Steegborn, C. Crystal structures of human soluble adenylyl cyclase reveal mechanisms of catalysis and of its activation through bicarbonate (2014), Proc. Natl. Acad. Sci. USA, 111, 3727-3732.